Organism: Mus musculus
Source: TRRUST v2
Content: regulatory links found by sentence-based text mining and checked by hand

Activated targets (3):
- Fcer2a (Fc receptor, IgE, low affinity II, alpha polypeptide): PMID 21057087
- Nfkb1 (nuclear factor of kappa light polypeptide gene enhancer in B cells 1, p105): PMID 25769919
- Igl (immunoglobulin lambda chain complex): PMID 14688320

Targets, direction not stated (2):
- P2ry10 (purinergic receptor P2Y, G-protein coupled 10): PMID 10567398
- Blnk (B cell linker): PMID 22956576

Transcription factor: Spib (Spi-B transcription factor (Spi-1/PU.1 related))
